Causal activity model. Organism: Homo sapiens.

1. prostaglandin E receptor activity, enabled by PTGER4 [direct assay: PMID 8163486]
   input: GNAS [PMID 16204467]
   occurs in: plasma membrane [PMID 8163486]
   part of: adenylate cyclase-activating G protein-coupled receptor signaling pathway (part of response to prostaglandin E) [PMID 16204467]
   small-molecule activator (+): prostaglandin E2(1-)
   directly positively regulates (+) step 2 (GNAS G protein activity) [direct assay: PMID 8163486]

2. G protein activity, enabled by GNAS [direct assay: PMID 17110384]
   occurs in: cytoplasmic side of plasma membrane [PMID 12135370]
   part of: adenylate cyclase-activating G protein-coupled receptor signaling pathway (part of response to prostaglandin E) [PMID 17110384]

Gene products: GNAS, PTGER4

Model: PTGER4, prostaglandin E2 receptor via GNAS. (Human)